Folic Acid (part 12 of 43)
Mus musculus, Comparative Toxicogenomics Database, MeSH D005492

- [1,2-Dimethylhydrazine co-treated with Folic Acid] results in increased expression of DNAJC9 mRNA (PMID 22206623)
- [1,2-Dimethylhydrazine co-treated with Folic Acid] results in decreased expression of DNAL4 mRNA (PMID 22206623)
- [1,2-Dimethylhydrazine co-treated with Folic Acid] results in decreased expression of DNASE1L1 mRNA (PMID 22206623)
- Folic Acid inhibits the reaction [1,2-Dimethylhydrazine results in increased expression of DNASE1L3 mRNA] (PMID 22206623)
- [1,2-Dimethylhydrazine co-treated with Folic Acid] results in decreased expression of DNLZ mRNA (PMID 22206623)
- [Methionine deficiency co-treated with Choline deficiency co-treated with Folic Acid deficiency] results in increased methylation of DNM2 gene (PMID 20938992)
- Folic Acid deficiency promotes the reaction [Streptozocin results in decreased expression of DNMT1 mRNA] (PMID 28422052)
- Folic Acid inhibits the reaction [1,2-Dimethylhydrazine results in increased expression of DNMT1 mRNA] (PMID 22206623)
- Folic Acid inhibits the reaction [Streptozocin results in decreased expression of DNMT1 mRNA] (PMID 28422052)
- [Methionine deficiency co-treated with Choline deficiency co-treated with Folic Acid deficiency co-treated with sodium arsenite] results in decreased expression of DNMT1 mRNA (PMID 20978746)
- [Methionine deficiency co-treated with Choline deficiency co-treated with Folic Acid deficiency] results in decreased expression of DNMT1 mRNA (PMID 20978746)
- trichostatin A inhibits the reaction [Folic Acid results in increased expression of DNMT1 mRNA] (PMID 39617304)
- Decitabine inhibits the reaction [Folic Acid results in increased expression of DNMT3A mRNA] (PMID 39617304)
- [Methionine deficiency co-treated with Choline deficiency co-treated with Folic Acid deficiency] results in increased expression of DNMT3A mRNA (PMID 20938992)
- [Methionine deficiency co-treated with Choline deficiency co-treated with Folic Acid deficiency] results in increased expression of DNMT3A protein (PMID 20548288)
- [sodium arsenite co-treated with Folic Acid] results in decreased expression of DNMT3A mRNA (PMID 22959928)
- trichostatin A inhibits the reaction [Folic Acid results in increased expression of DNMT3A mRNA] (PMID 39617304)
- Decitabine inhibits the reaction [Folic Acid results in increased expression of DNMT3B mRNA] (PMID 39617304)
- [Methionine deficiency co-treated with Choline deficiency co-treated with Folic Acid deficiency] results in increased expression of DNMT3B protein (PMID 20548288)
- trichostatin A inhibits the reaction [Folic Acid results in increased expression of DNMT3B mRNA] (PMID 39617304)
- [1,2-Dimethylhydrazine co-treated with Folic Acid] results in increased expression of DNMT3L mRNA (PMID 22206623)
- [Methionine deficiency co-treated with Choline deficiency co-treated with Folic Acid deficiency] results in decreased methylation of DNPEP gene (PMID 20938992)
- Folic Acid inhibits the reaction [1,2-Dimethylhydrazine results in increased expression of DNTTIP1 mRNA] (PMID 22206623)
- [1,2-Dimethylhydrazine co-treated with Folic Acid] results in decreased expression of DNTTIP2 mRNA (PMID 22206623)
- [Methionine deficiency co-treated with Choline deficiency co-treated with Folic Acid deficiency] results in increased methylation of DOC2B gene (PMID 20938992)
- [1,2-Dimethylhydrazine co-treated with Folic Acid] results in decreased expression of DOCK1 mRNA (PMID 22206623)
- Folic Acid inhibits the reaction [1,2-Dimethylhydrazine results in increased expression of DOCK10 mRNA] (PMID 22206623)
- [1,2-Dimethylhydrazine co-treated with Folic Acid] results in increased expression of DOCK11 mRNA (PMID 22206623)
- [Methionine deficiency co-treated with Choline deficiency co-treated with Folic Acid deficiency] results in decreased expression of DOCK4 mRNA (PMID 20938992)
- [Methionine deficiency co-treated with Choline deficiency co-treated with Folic Acid deficiency] results in decreased expression of DOCK6 mRNA (PMID 20938992)
- [Methionine deficiency co-treated with Choline deficiency co-treated with Folic Acid deficiency] results in decreased expression of DOCK8 mRNA (PMID 20938992)
- [1,2-Dimethylhydrazine co-treated with Folic Acid] results in decreased expression of DOHH mRNA (PMID 22206623)
- [Methionine deficiency co-treated with Choline deficiency co-treated with Folic Acid deficiency] results in increased expression of DOK1 mRNA (PMID 20938992)
- [Methionine deficiency co-treated with Choline deficiency co-treated with Folic Acid deficiency] results in increased expression of DOK2 mRNA (PMID 20938992)
- [1,2-Dimethylhydrazine co-treated with Folic Acid] results in decreased expression of DOK4 mRNA (PMID 22206623)
- [1,2-Dimethylhydrazine co-treated with Folic Acid] results in decreased expression of DOLK mRNA (PMID 22206623)
- [Methionine deficiency co-treated with Choline deficiency co-treated with Folic Acid deficiency] results in increased methylation of DOLK gene (PMID 20938992)
- [1,2-Dimethylhydrazine co-treated with Folic Acid] results in decreased expression of DOLPP1 mRNA (PMID 22206623)
- [Methionine deficiency co-treated with Choline deficiency co-treated with Folic Acid deficiency] results in decreased methylation of DOLPP1 gene (PMID 20938992)
- [1,2-Dimethylhydrazine co-treated with Folic Acid] results in decreased expression of DONSON mRNA (PMID 22206623)
- [1,2-Dimethylhydrazine co-treated with Folic Acid] results in decreased expression of DPAGT1 mRNA (PMID 22206623)
- [1,2-Dimethylhydrazine co-treated with Folic Acid] results in decreased expression of DPEP1 mRNA (PMID 22206623)
- [Methionine deficiency co-treated with Choline deficiency co-treated with Folic Acid deficiency] results in increased expression of DPEP1 mRNA (PMID 20938992)
- [Methionine deficiency co-treated with Choline deficiency co-treated with Folic Acid deficiency] results in increased methylation of DPF1 gene (PMID 20938992)
- [1,2-Dimethylhydrazine co-treated with Folic Acid] results in decreased expression of DPF2 mRNA (PMID 22206623)
- [Methionine deficiency co-treated with Choline deficiency co-treated with Folic Acid deficiency] results in decreased methylation of DPF3 gene (PMID 20938992)
- Folic Acid inhibits the reaction [1,2-Dimethylhydrazine results in increased expression of DPH2 mRNA] (PMID 22206623)
- [1,2-Dimethylhydrazine co-treated with Folic Acid] results in decreased expression of DPH3 mRNA (PMID 22206623)
- [1,2-Dimethylhydrazine co-treated with Folic Acid] results in decreased expression of DPM2 mRNA (PMID 22206623)
- [1,2-Dimethylhydrazine co-treated with Folic Acid] results in increased expression of DPM3 mRNA (PMID 22206623)
- [Methionine deficiency co-treated with Choline deficiency co-treated with Folic Acid deficiency] results in increased methylation of DPP10 gene (PMID 20938992)
- [1,2-Dimethylhydrazine co-treated with Folic Acid] results in decreased expression of DPP3 mRNA (PMID 22206623)
- [1,2-Dimethylhydrazine co-treated with Folic Acid] results in increased expression of DPP6 mRNA (PMID 22206623)
- [Methionine deficiency co-treated with Choline deficiency co-treated with Folic Acid deficiency] results in decreased methylation of DPP6 gene (PMID 20938992)
- [1,2-Dimethylhydrazine co-treated with Folic Acid] results in increased expression of DPP7 mRNA (PMID 22206623)
- [1,2-Dimethylhydrazine co-treated with Folic Acid] results in decreased expression of DPP8 mRNA (PMID 22206623)
- [Methionine deficiency co-treated with Choline deficiency co-treated with Folic Acid deficiency] results in increased expression of DPPA3 mRNA (PMID 20938992)
- [1,2-Dimethylhydrazine co-treated with Folic Acid] results in decreased expression of DPY30 mRNA (PMID 22206623)
- [1,2-Dimethylhydrazine co-treated with Folic Acid] results in decreased expression of DPYD mRNA (PMID 22206623)
- Folic Acid inhibits the reaction [1,2-Dimethylhydrazine results in decreased expression of DPYSL2 mRNA] (PMID 22206623)
- [1,2-Dimethylhydrazine co-treated with Folic Acid] results in increased expression of DPYSL3 mRNA (PMID 22206623)
- [Methionine deficiency co-treated with Choline deficiency co-treated with Folic Acid deficiency] results in increased expression of DPYSL4 mRNA (PMID 20938992)
- [1,2-Dimethylhydrazine co-treated with Folic Acid] results in decreased expression of DRAM2 mRNA (PMID 22206623)
- [1,2-Dimethylhydrazine co-treated with Folic Acid] results in increased expression of DRAP1 mRNA (PMID 22206623)
- [Methionine deficiency co-treated with Choline deficiency co-treated with Folic Acid deficiency] results in increased methylation of DRD4 gene (PMID 20938992)
- [1,2-Dimethylhydrazine co-treated with Folic Acid] results in decreased expression of DRG1 mRNA (PMID 22206623)
- Folic Acid inhibits the reaction [1,2-Dimethylhydrazine results in increased expression of DRG2 mRNA] (PMID 22206623)
- [Methionine deficiency co-treated with Choline deficiency co-treated with Folic Acid deficiency] results in increased methylation of DRGX gene (PMID 20938992)
- [Methionine deficiency co-treated with Choline deficiency co-treated with Folic Acid deficiency] results in decreased expression of DSC2 mRNA (PMID 20938992)
- [1,2-Dimethylhydrazine co-treated with Folic Acid] results in decreased expression of DSP mRNA (PMID 22206623)
- Folic Acid inhibits the reaction [1,2-Dimethylhydrazine results in decreased expression of DST mRNA] (PMID 22206623)
- [Methionine deficiency co-treated with Choline deficiency co-treated with Folic Acid deficiency] results in increased expression of DST mRNA (PMID 20938992)
- [1,2-Dimethylhydrazine co-treated with Folic Acid] results in decreased expression of DSTN mRNA (PMID 22206623)
- [Methionine deficiency co-treated with Choline deficiency co-treated with Folic Acid deficiency] results in decreased methylation of DTD1 gene (PMID 20938992)
- [1,2-Dimethylhydrazine co-treated with Folic Acid] results in increased expression of DTD2 mRNA (PMID 22206623)
- [Methionine deficiency co-treated with Choline deficiency co-treated with Folic Acid deficiency] results in increased expression of DTNA mRNA (PMID 20938992)
- [1,2-Dimethylhydrazine co-treated with Folic Acid] results in increased expression of DTX1 mRNA (PMID 22206623)
- [Methionine deficiency co-treated with Choline deficiency co-treated with Folic Acid deficiency] results in increased expression of DTX3 mRNA (PMID 20938992)
- [1,2-Dimethylhydrazine co-treated with Folic Acid] results in decreased expression of DTYMK mRNA (PMID 22206623)
- [Methionine deficiency co-treated with Choline deficiency co-treated with Folic Acid deficiency] results in increased expression of DUOXA1 mRNA (PMID 20938992)
- [Methionine deficiency co-treated with Choline deficiency co-treated with Folic Acid deficiency] results in decreased methylation of DUS1L gene (PMID 20938992)
- [1,2-Dimethylhydrazine co-treated with Folic Acid] results in decreased expression of DUS3L mRNA (PMID 22206623)
- [Methionine deficiency co-treated with Choline deficiency co-treated with Folic Acid deficiency] results in decreased methylation of DUS3L gene (PMID 20938992)
- [Methionine deficiency co-treated with Choline deficiency co-treated with Folic Acid deficiency] results in increased methylation of DUSP1 gene (PMID 20938992)
- [Methionine deficiency co-treated with Choline deficiency co-treated with Folic Acid deficiency] results in increased expression of DUSP10 mRNA (PMID 20938992)
- [Methionine deficiency co-treated with Choline deficiency co-treated with Folic Acid deficiency] results in increased expression of DUSP11 mRNA (PMID 20938992)
- [1,2-Dimethylhydrazine co-treated with Folic Acid] results in decreased expression of DUSP12 mRNA (PMID 22206623)
- [Methionine deficiency co-treated with Choline deficiency co-treated with Folic Acid deficiency] results in increased expression of DUSP14 mRNA (PMID 20938992)
- [Methionine deficiency co-treated with Choline deficiency co-treated with Folic Acid deficiency] results in increased expression of DUSP2 mRNA (PMID 20938992)
- [Methionine deficiency co-treated with Choline deficiency co-treated with Folic Acid deficiency] results in increased methylation of DUSP26 gene (PMID 20938992)
- [1,2-Dimethylhydrazine co-treated with Folic Acid] results in decreased expression of DUSP28 mRNA (PMID 22206623)
- [Methionine deficiency co-treated with Choline deficiency co-treated with Folic Acid deficiency] results in increased methylation of DUSP4 gene (PMID 20938992)
- [1,2-Dimethylhydrazine co-treated with Folic Acid] results in decreased expression of DUSP6 mRNA (PMID 22206623)
- [Methionine deficiency co-treated with Choline deficiency co-treated with Folic Acid deficiency] results in decreased methylation of and results in increased expression of DUSP9 (PMID 20938992)
- [Methionine deficiency co-treated with Choline deficiency co-treated with Folic Acid deficiency] results in decreased methylation of DUSP9 gene (PMID 20938992)
- [Methionine deficiency co-treated with Choline deficiency co-treated with Folic Acid deficiency] results in increased expression of DUSP9 mRNA (PMID 20938992)
- [Folic Acid co-treated with sodium arsenite] results in decreased methylation of DVL1 mRNA (PMID 22959928)
- [Methionine deficiency co-treated with Choline deficiency co-treated with Folic Acid deficiency] results in decreased methylation of DVL2 gene (PMID 20938992)
- [Folic Acid co-treated with sodium arsenite] results in increased methylation of DVL3 mRNA (PMID 22959928)
- [1,2-Dimethylhydrazine co-treated with Folic Acid] results in decreased expression of DXO mRNA (PMID 22206623)
- [Methionine deficiency co-treated with Choline deficiency co-treated with Folic Acid deficiency] results in increased methylation of DYM gene (PMID 20938992)
- [1,2-Dimethylhydrazine co-treated with Folic Acid] results in increased expression of DYNC1H1 mRNA (PMID 22206623)
- Folic Acid inhibits the reaction [1,2-Dimethylhydrazine results in decreased expression of DYNC1I2 mRNA] (PMID 22206623)
- [1,2-Dimethylhydrazine co-treated with Folic Acid] results in decreased expression of DYNC1LI1 mRNA (PMID 22206623)
- [1,2-Dimethylhydrazine co-treated with Folic Acid] results in decreased expression of DYNC1LI2 mRNA (PMID 22206623)
- [1,2-Dimethylhydrazine co-treated with Folic Acid] results in increased expression of DYNC2I1 mRNA (PMID 22206623)
- [1,2-Dimethylhydrazine co-treated with Folic Acid] results in increased expression of DYNC2I2 mRNA (PMID 22206623)
- [Methionine deficiency co-treated with Choline deficiency co-treated with Folic Acid deficiency] results in increased expression of DYNC2LI1 mRNA (PMID 20938992)
- [Methionine deficiency co-treated with Choline deficiency co-treated with Folic Acid deficiency] results in increased expression of DYNLL1 mRNA (PMID 20938992)
- [1,2-Dimethylhydrazine co-treated with Folic Acid] results in decreased expression of DYNLL2 mRNA (PMID 22206623)
- [Methionine deficiency co-treated with Choline deficiency co-treated with Folic Acid deficiency] results in decreased expression of DYNLL2 mRNA (PMID 20938992)
- [Methionine deficiency co-treated with Choline deficiency co-treated with Folic Acid deficiency] results in increased expression of DYNLT1 mRNA (PMID 20938992)
- [Methionine deficiency co-treated with Choline deficiency co-treated with Folic Acid deficiency] results in increased expression of DYNLT2A1 mRNA (PMID 20938992)
- [1,2-Dimethylhydrazine co-treated with Folic Acid] results in decreased expression of DYNLT2B mRNA (PMID 22206623)
- [Methionine deficiency co-treated with Choline deficiency co-treated with Folic Acid deficiency] results in decreased methylation of DYNLT2B gene (PMID 20938992)
- [1,2-Dimethylhydrazine co-treated with Folic Acid] results in decreased expression of DYNLT3 mRNA (PMID 22206623)
- [Methionine deficiency co-treated with Choline deficiency co-treated with Folic Acid deficiency] results in increased methylation of DYNLT4 gene (PMID 20938992)
- [Methionine deficiency co-treated with Choline deficiency co-treated with Folic Acid deficiency] results in decreased expression of DYRK1A mRNA (PMID 20938992)
- [Methionine deficiency co-treated with Choline deficiency co-treated with Folic Acid deficiency] results in decreased methylation of DYRK3 gene (PMID 20938992)
- [1,2-Dimethylhydrazine co-treated with Folic Acid] results in increased expression of DYSF mRNA (PMID 22206623)
- [Methionine deficiency co-treated with Choline deficiency co-treated with Folic Acid deficiency] results in increased expression of DZIP1L mRNA (PMID 20938992)
- [Methionine deficiency co-treated with Choline deficiency co-treated with Folic Acid deficiency] results in decreased methylation of E2F1 gene (PMID 20938992)
- Folic Acid inhibits the reaction [1,2-Dimethylhydrazine results in increased expression of E2F2 mRNA] (PMID 22206623)
- [1,2-Dimethylhydrazine co-treated with Folic Acid] results in decreased expression of E2F6 mRNA (PMID 22206623)
- [Methionine co-treated with Choline co-treated with Folic Acid co-treated with Betaine co-treated with Vitamin B 12 co-treated with Zinc] results in decreased expression of E2F8 mRNA (PMID 33549593)
- [1,2-Dimethylhydrazine co-treated with Folic Acid] results in increased expression of EAF1 mRNA (PMID 22206623)
- [Methionine deficiency co-treated with Choline deficiency co-treated with Folic Acid deficiency] results in decreased methylation of and results in increased expression of EAF2 (PMID 20938992)
- [Methionine deficiency co-treated with Choline deficiency co-treated with Folic Acid deficiency] results in decreased methylation of EAF2 gene (PMID 20938992)
- [Methionine deficiency co-treated with Choline deficiency co-treated with Folic Acid deficiency] results in increased expression of EAF2 mRNA (PMID 20938992)
- [1,2-Dimethylhydrazine co-treated with Folic Acid] results in decreased expression of EAPP mRNA (PMID 22206623)
- [Methionine deficiency co-treated with Choline deficiency co-treated with Folic Acid deficiency] results in increased expression of EAR1 mRNA (PMID 20938992)
- [Methionine deficiency co-treated with Choline deficiency co-treated with Folic Acid deficiency] results in increased expression of EAR10 mRNA (PMID 20938992)
- [Methionine deficiency co-treated with Choline deficiency co-treated with Folic Acid deficiency] results in increased expression of EAR3 mRNA (PMID 20938992)
- [Methionine deficiency co-treated with Choline deficiency co-treated with Folic Acid deficiency] results in increased methylation of EBF1 gene (PMID 20938992)
- [Methionine deficiency co-treated with Choline deficiency co-treated with Folic Acid deficiency] results in decreased methylation of EBF2 gene (PMID 20938992)
- [Methionine deficiency co-treated with Choline deficiency co-treated with Folic Acid deficiency] results in increased methylation of EBI3 gene (PMID 20938992)
- [1,2-Dimethylhydrazine co-treated with Folic Acid] results in decreased expression of EBNA1BP2 mRNA (PMID 22206623)
- [1,2-Dimethylhydrazine co-treated with Folic Acid] results in decreased expression of EBP mRNA (PMID 22206623)
- [Methionine deficiency co-treated with Choline deficiency co-treated with Folic Acid deficiency] results in decreased methylation of EBPL gene (PMID 20938992)
- Folic Acid inhibits the reaction [1,2-Dimethylhydrazine results in increased expression of ECD mRNA] (PMID 22206623)
- [Methionine deficiency co-treated with Choline deficiency co-treated with Folic Acid deficiency] results in increased methylation of and results in decreased expression of ECE1 (PMID 20938992)
- [Methionine deficiency co-treated with Choline deficiency co-treated with Folic Acid deficiency] results in increased methylation of ECE1 gene (PMID 20938992)
- [Methionine deficiency co-treated with Choline deficiency co-treated with Folic Acid deficiency] results in decreased methylation of ECE2 gene (PMID 20938992)
- [1,2-Dimethylhydrazine co-treated with Folic Acid] results in decreased expression of ECH1 mRNA (PMID 22206623)
- [Methionine deficiency co-treated with Choline deficiency co-treated with Folic Acid deficiency] results in increased methylation of ECH1 gene (PMID 20938992)
- [1,2-Dimethylhydrazine co-treated with Folic Acid] results in decreased expression of ECHDC1 mRNA (PMID 22206623)
- [Methionine deficiency co-treated with Choline deficiency co-treated with Folic Acid deficiency] results in decreased methylation of ECHDC1 gene (PMID 20938992)
- [1,2-Dimethylhydrazine co-treated with Folic Acid] results in decreased expression of ECHDC2 mRNA (PMID 22206623)
- [1,2-Dimethylhydrazine co-treated with Folic Acid] results in decreased expression of ECHDC3 mRNA (PMID 22206623)
- [1,2-Dimethylhydrazine co-treated with Folic Acid] results in decreased expression of ECHS1 mRNA (PMID 22206623)
- [1,2-Dimethylhydrazine co-treated with Folic Acid] results in decreased expression of ECI1 mRNA (PMID 22206623)
- [1,2-Dimethylhydrazine co-treated with Folic Acid] results in decreased expression of ECI2 mRNA (PMID 22206623)
- Folic Acid inhibits the reaction [1,2-Dimethylhydrazine results in increased expression of ECM1 mRNA] (PMID 22206623)
- Folic Acid inhibits the reaction [1,2-Dimethylhydrazine results in increased expression of ECSCR mRNA] (PMID 22206623)
- [1,2-Dimethylhydrazine co-treated with Folic Acid] results in decreased expression of ECSIT mRNA (PMID 22206623)
- [1,2-Dimethylhydrazine co-treated with Folic Acid] results in increased expression of EDARADD mRNA (PMID 22206623)
- [1,2-Dimethylhydrazine co-treated with Folic Acid] results in increased expression of EDNRA mRNA (PMID 22206623)
- [Methionine deficiency co-treated with Choline deficiency co-treated with Folic Acid deficiency] results in increased expression of EDNRB mRNA (PMID 20938992)
- Folic Acid inhibits the reaction [1,2-Dimethylhydrazine results in decreased expression of EED mRNA] (PMID 22206623)
- Folic Acid inhibits the reaction [1,2-Dimethylhydrazine results in increased expression of EEF1A1 mRNA] (PMID 22206623)
- [Methionine deficiency co-treated with Choline deficiency co-treated with Folic Acid deficiency] results in decreased methylation of EEF1A1 gene (PMID 20938992)
- [1,2-Dimethylhydrazine co-treated with Folic Acid] results in decreased expression of EEF1AKMT1 mRNA (PMID 22206623)
- [1,2-Dimethylhydrazine co-treated with Folic Acid] results in decreased expression of EEF1AKMT2 mRNA (PMID 22206623)
- [1,2-Dimethylhydrazine co-treated with Folic Acid] results in decreased expression of EEF1AKMT4 mRNA (PMID 22206623)
- [1,2-Dimethylhydrazine co-treated with Folic Acid] results in increased expression of EEF1B2 mRNA (PMID 22206623)
- [1,2-Dimethylhydrazine co-treated with Folic Acid] results in increased expression of EEF1D mRNA (PMID 22206623)
- [1,2-Dimethylhydrazine co-treated with Folic Acid] results in decreased expression of EEF1E1 mRNA (PMID 22206623)
- [1,2-Dimethylhydrazine co-treated with Folic Acid] results in decreased expression of EEF1G mRNA (PMID 22206623)
- [Methionine deficiency co-treated with Choline deficiency co-treated with Folic Acid deficiency] results in increased expression of EEF1G mRNA (PMID 20938992)
- [Methionine deficiency co-treated with Choline deficiency co-treated with Folic Acid deficiency] results in decreased methylation of EEF2K gene (PMID 20938992)
- Folic Acid inhibits the reaction [1,2-Dimethylhydrazine results in increased expression of EEFSEC mRNA] (PMID 22206623)
- [1,2-Dimethylhydrazine co-treated with Folic Acid] results in decreased expression of EFCAB14 mRNA (PMID 22206623)
- [Methionine deficiency co-treated with Choline deficiency co-treated with Folic Acid deficiency] results in increased expression of EFEMP2 mRNA (PMID 20938992)
- [Methionine deficiency co-treated with Choline deficiency co-treated with Folic Acid deficiency] results in increased expression of EFHC1 mRNA (PMID 20938992)
- [Methionine deficiency co-treated with Choline deficiency co-treated with Folic Acid deficiency] results in decreased methylation of EFHD1 gene (PMID 20938992)
- [1,2-Dimethylhydrazine co-treated with Folic Acid] results in decreased expression of EFHD2 mRNA (PMID 22206623)
- [Methionine deficiency co-treated with Choline deficiency co-treated with Folic Acid deficiency] results in decreased methylation of EFNA1 gene (PMID 20938992)
- [Methionine deficiency co-treated with Choline deficiency co-treated with Folic Acid deficiency] results in increased methylation of EFNA2 gene (PMID 20938992)
- [Methionine deficiency co-treated with Choline deficiency co-treated with Folic Acid deficiency] results in decreased methylation of EFNA3 gene (PMID 20938992)
- [Methionine deficiency co-treated with Choline deficiency co-treated with Folic Acid deficiency] results in decreased methylation of EFNA5 gene (PMID 20938992)
- [1,2-Dimethylhydrazine co-treated with Folic Acid] results in decreased expression of EFNB1 mRNA (PMID 22206623)
- [Methionine deficiency co-treated with Choline deficiency co-treated with Folic Acid deficiency] results in increased methylation of EFNB2 gene (PMID 20938992)
- [1,2-Dimethylhydrazine co-treated with Folic Acid] results in decreased expression of EFR3A mRNA (PMID 22206623)
- [Methionine deficiency co-treated with Choline deficiency co-treated with Folic Acid deficiency] results in decreased methylation of EFR3B gene (PMID 20938992)
- [1,2-Dimethylhydrazine co-treated with Folic Acid] results in increased expression of EFS mRNA (PMID 22206623)
- Folic Acid inhibits the reaction [1,2-Dimethylhydrazine results in increased expression of EFTUD2 mRNA] (PMID 22206623)
- EGFR protein affects the reaction [Folic Acid results in increased expression of HAVCR1 protein] (PMID 23255615)
- EGFR protein affects the reaction [Folic Acid results in increased expression of LCN2 protein] (PMID 23255615)
- EGFR protein affects the reaction [Folic Acid results in increased expression of PCNA protein] (PMID 23255615)
- EGFR protein affects the reaction [Folic Acid results in increased expression of VIM protein] (PMID 23255615)
- EGFR protein affects the reaction [Folic Acid results in increased phosphorylation of EGFR protein] (PMID 23255615)
- Folic Acid results in increased expression of and results in increased phosphorylation of EGFR protein (PMID 23255615)
- Gefitinib inhibits the reaction [Folic Acid results in increased phosphorylation of EGFR protein] (PMID 23255615)
- [Methionine co-treated with Choline co-treated with Folic Acid co-treated with Betaine co-treated with Vitamin B 12 co-treated with Zinc] results in decreased expression of EGFR mRNA (PMID 33549593)
- [1,2-Dimethylhydrazine co-treated with Folic Acid] results in decreased expression of EGLN3 mRNA (PMID 22206623)
- [Methionine deficiency co-treated with Choline deficiency co-treated with Folic Acid deficiency] results in increased methylation of EGLN3 gene (PMID 20938992)
- [1,2-Dimethylhydrazine co-treated with Folic Acid] results in decreased expression of EGR1 mRNA (PMID 22206623)
- [Methionine co-treated with Choline co-treated with Folic Acid co-treated with Betaine co-treated with Vitamin B 12 co-treated with Zinc] results in decreased expression of EGR1 mRNA (PMID 33549593)
- [Methionine deficiency co-treated with Choline deficiency co-treated with Folic Acid deficiency] results in decreased methylation of EGR1 gene (PMID 20938992)
- [Methionine deficiency co-treated with Choline deficiency co-treated with Folic Acid deficiency] results in increased expression of EGR2 mRNA (PMID 20938992)
- [Methionine deficiency co-treated with Choline deficiency co-treated with Folic Acid deficiency] results in decreased methylation of EGR3 gene (PMID 20938992)
- [1,2-Dimethylhydrazine co-treated with Folic Acid] results in decreased expression of EHBP1 mRNA (PMID 22206623)
- [Methionine deficiency co-treated with Choline deficiency co-treated with Folic Acid deficiency] results in decreased methylation of EHBP1L1 gene (PMID 20938992)
- [1,2-Dimethylhydrazine co-treated with Folic Acid] results in decreased expression of EHD1 mRNA (PMID 22206623)
- [Methionine deficiency co-treated with Choline deficiency co-treated with Folic Acid deficiency] results in decreased expression of EHD3 mRNA (PMID 20938992)
- [1,2-Dimethylhydrazine co-treated with Folic Acid] results in decreased expression of EHD4 mRNA (PMID 22206623)
- [Methionine deficiency co-treated with Choline deficiency co-treated with Folic Acid deficiency] results in increased expression of EHF mRNA (PMID 20938992)
- [1,2-Dimethylhydrazine co-treated with Folic Acid] results in decreased expression of EID1 mRNA (PMID 22206623)
- [Methionine deficiency co-treated with Choline deficiency co-treated with Folic Acid deficiency] results in increased expression of EID1 mRNA (PMID 20938992)
- [Methionine deficiency co-treated with Choline deficiency co-treated with Folic Acid deficiency] results in increased expression of EID2 mRNA (PMID 20938992)
- Folic Acid inhibits the reaction [1,2-Dimethylhydrazine results in decreased expression of EIF1 mRNA] (PMID 22206623)
- [1,2-Dimethylhydrazine co-treated with Folic Acid] results in decreased expression of EIF1AX mRNA (PMID 22206623)
- [1,2-Dimethylhydrazine co-treated with Folic Acid] results in decreased expression of EIF2A mRNA (PMID 22206623)
- [Methionine deficiency co-treated with Choline deficiency co-treated with Folic Acid deficiency] results in decreased methylation of EIF2AK3 gene (PMID 20938992)
- [1,2-Dimethylhydrazine co-treated with Folic Acid] results in increased expression of EIF2AK4 mRNA (PMID 22206623)
- [1,2-Dimethylhydrazine co-treated with Folic Acid] results in decreased expression of EIF2B1 mRNA (PMID 22206623)
- [1,2-Dimethylhydrazine co-treated with Folic Acid] results in decreased expression of EIF2B2 mRNA (PMID 22206623)
- [Methionine deficiency co-treated with Choline deficiency co-treated with Folic Acid deficiency] results in increased methylation of EIF2B4 gene (PMID 20938992)
